Pathway: LPS lipid A biosynthesis
Organism: Lactiplantibacillus plantarum (strain ATCC BAA-793 / NCIMB 8826 / WCFS1) (Lactobacillus plantarum)

Class: Bacterial outer membrane biogenesis

Member: Bifunctional protein GlmU, gene glmU (lp_0467), UniProt Q88Z86, EC 2.7.7.23, 2.3.1.157
  alpha-D-glucosamine 1-phosphate + acetyl-CoA = N-acetyl-alpha-D-glucosamine 1-phosphate + CoA + H(+) [RHEA:13725]
  N-acetyl-alpha-D-glucosamine 1-phosphate + UTP + H(+) = UDP-N-acetyl-alpha-D-glucosamine + diphosphate [RHEA:13509]
  Cofactors: Mg(2+)
  Location: Cytoplasm
  Function: Catalyzes the last two sequential reactions in the de novo biosynthetic pathway for UDP-N-acetylglucosamine (UDP-GlcNAc). The C-terminal domain catalyzes the transfer of acetyl group from acetyl coenzyme A to glucosamine-1-phosphate (GlcN-1-P) to produce N-acetylglucosamine-1-phosphate (GlcNAc-1-P), which is converted into UDP-GlcNAc by the transfer of uridine 5-monophosphate (from uridine 5-triphosphate), a reaction catalyzed by the N-terminal domain.
  Evidence for the pathway: by sequence model
